cldn3d (ZFIN:ZDB-GENE-010328-3)
Organism: Danio rerio
Type: Gene Ontology causal activity model

Annotated activities:
- cldn3d acts causally upstream of or within fin regeneration [mutant phenotype: PMID 26933814]